TRPP2
Class: voltage-gated ion channel
Family: Transient Receptor Potential channels (TRP)
Genes: human PKD2L1; mouse Pkd2l1; rat Pkd2l1

Ligands:
1. Approved drug: amiloride (channel blocker, non-selective; pIC50 3.8; human)
2. Approved drug: flufenamic acid (channel blocker; human; PMID 10517637)
3. Ca2+ (activator, agonist; human; PMID 10517637)
4. HCl (activator, agonist; pEC50 1.9; human; PMID 16891422)
5. citric acid (activator, agonist; pEC50 1.7; human; PMID 16891422)
6. malic acid (activator, agonist; human; PMID 16891422)
7. Gd3+ (channel blocker, non-selective; human; PMID 10517637)
8. La3+ (channel blocker, non-selective; human; PMID 10517637)
9. benzamil (channel blocker, non-selective; pIC50 6.0; human)
10. ethylisopropylamiloride (channel blocker, non-selective; pIC50 5.0; human)
11. flufenamate (channel blocker, non-selective; human)
12. phenamil (channel blocker, non-selective; pIC50 6.9; human)